Molecular docking and network connections of active compounds from the classical herbal formula Ding Chuan Tang
Molecular docking and network connections of active compounds from the classical herbal formula Ding Chuan Tang. Allison Clyne, et al. PeerJ. 2020;8:e8685. PMC7060917, Figure 5

ESR1 (Estrogen receptors alpha) targets eight pathways and shares the Proteoglycans in cancer pathway with KDR (kinase insert domain receptor) and pathways in cancer with PPARG (peroxisome proliferator-activated receptor gamma). All Ding Chuan Tang compounds that target these three proteins potentially increase the synergistic therapeutic outcomes specifically to those pathways. AMPK, 5′ AMP-activated protein kinase; cAMP, cyclic-3′,5′-adenosine monophosphate; EGFR, epidermal growth factor receptor; LTA4H, leukotriene A4 hydrolase; MAPK, mitogen-activated protein kinase; PDE4D, cAMP-specific 3′,5′-cyclic phosphodiesterase 4D; PI3K, phosphatidylinositol 3″-kinase; PPAR, peroxisome proliferator-activated receptor; Rap1, Ras-related protein 1; VEGF, vascular endothelial growth factor.

Automatic matches of the figure's words to Homo sapiens gene names (unchecked): ESR1, PPARG, KDR, EGFR, PDE4D, LTA4H
